(5S)-hydroperoxy-(6E,8Z,11Z,14Z,17Z)-eicosapentaenoate + 2 glutathione = (5S)-hydroxy-(6E,8Z,11Z,14Z,17Z)-eicosapentaenoate + glutathione disulfide + H2O
Rhea reaction RHEA:76699

Left side:
- (5S)-hydroperoxy-(6E,8Z,11Z,14Z,17Z)-eicosapentaenoate [5(S)-HpEPE(1−)]: CHEBI:195399; formula C20H29O4, charge -1; SMILES CC/C=C\C/C=C\C/C=C\C/C=C\C=C\[C@H](CCCC(=O)[O-])OO
- 2 x glutathione [glutathionate(1−)]: CHEBI:57925; formula C10H16N3O6S, charge -1; SMILES [NH3+][C@@H](CCC(=O)N[C@@H](CS)C(=O)NCC(=O)[O-])C(=O)[O-]
Right side:
- (5S)-hydroxy-(6E,8Z,11Z,14Z,17Z)-eicosapentaenoate [5(S)-HEPE(1−)]: CHEBI:195400; formula C20H29O3, charge -1; SMILES CC/C=C\C/C=C\C/C=C\C/C=C\C=C\[C@@H](O)CCCC(=O)[O-]
- glutathione disulfide [glutathione disulfide(2−)]: CHEBI:58297; formula C20H30N6O12S2, charge -2; SMILES [NH3+][C@@H](CCC(=O)N[C@@H](CSSC[C@H](NC(=O)CC[C@H]([NH3+])C(=O)[O-])C(=O)NCC(=O)[O-])C(=O)NCC(=O)[O-])C(=O)[O-]
- H2O [water]: CHEBI:15377; formula H2O, charge 0; SMILES O
Reaction SMILES (left to right): CC/C=C\C/C=C\C/C=C\C/C=C\C=C\[C@H](CCCC(=O)[O-])OO.[NH3+][C@@H](CCC(=O)N[C@@H](CS)C(=O)NCC(=O)[O-])C(=O)[O-].[NH3+][C@@H](CCC(=O)N[C@@H](CS)C(=O)NCC(=O)[O-])C(=O)[O-]>>CC/C=C\C/C=C\C/C=C\C/C=C\C=C\[C@@H](O)CCCC(=O)[O-].[NH3+][C@@H](CCC(=O)N[C@@H](CSSC[C@H](NC(=O)CC[C@H]([NH3+])C(=O)[O-])C(=O)NCC(=O)[O-])C(=O)NCC(=O)[O-])C(=O)[O-].[H]O[H]
Status: approved, chemically balanced.
Gene Ontology function: GO:0047066 phospholipid-hydroperoxide glutathione peroxidase activity
Specific form of: a hydroperoxy polyunsaturated fatty acid + 2 glutathione = a hydroxy polyunsaturated fatty acid + glutathione disulfide + H2O (RHEA:19057)

Enzymes curated in Swiss-Prot (20 proteins, 12 organisms):
- Homo sapiens (Human): GPX1, Glutathione peroxidase 1 (P07203; physiological direction left-to-right; experimental; PMID:36608588); GPX4, Phospholipid hydroperoxide glutathione peroxidase GPX4 (P36969; physiological direction left-to-right; experimental; PMID:36608588)
- Bos taurus (Bovine): GPX1, Glutathione peroxidase 1 (P00435; physiological direction left-to-right; by similarity); GPX4, Phospholipid hydroperoxide glutathione peroxidase (Q9N2J2; physiological direction left-to-right; by similarity)
- Callithrix jacchus (White-tufted-ear marmoset) (Simia Jacchus): GPX1, Glutathione peroxidase 1 (Q0EF99; physiological direction left-to-right; by similarity); GPX4, Phospholipid hydroperoxide glutathione peroxidase (Q32QL6; physiological direction left-to-right; by similarity)
- Hylobates lar (Lar gibbon) (White-handed gibbon): GPX4, Phospholipid hydroperoxide glutathione peroxidase (Q4AEH1; physiological direction left-to-right; by similarity)
- Macaca fuscata fuscata (Japanese macaque): GPX4, Phospholipid hydroperoxide glutathione peroxidase (Q4AEH0; physiological direction left-to-right; by similarity); GPX1, Glutathione peroxidase 1 (Q865R2; physiological direction left-to-right; by similarity)
- Mus musculus (Mouse): Gpx4, Phospholipid hydroperoxide glutathione peroxidase GPX4 (O70325; physiological direction left-to-right; by similarity); Gpx1, Glutathione peroxidase 1 (P11352; physiological direction left-to-right; by similarity)
- Oryctolagus cuniculus (Rabbit): GPX1, Glutathione peroxidase 1 (P11909; physiological direction left-to-right; by similarity)
- Pan troglodytes (Chimpanzee): GPX1, Glutathione peroxidase 1 (Q0EFA0; physiological direction left-to-right; by similarity)
- Pongo pygmaeus (Bornean orangutan): GPX4, Phospholipid hydroperoxide glutathione peroxidase (Q4AEH2; physiological direction left-to-right; by similarity); GPX1, Glutathione peroxidase 1 (Q4AEI3; physiological direction left-to-right; by similarity)
- Rattus norvegicus (Rat): Gpx1, Glutathione peroxidase 1 (P04041; physiological direction left-to-right; by similarity); Gpx4, Phospholipid hydroperoxide glutathione peroxidase (P36970; physiological direction left-to-right; by similarity)
- Sapajus apella (Brown-capped capuchin) (Cebus apella): GPX1, Glutathione peroxidase 1 (Q4AEI1; physiological direction left-to-right; by similarity)
- Sus scrofa (Pig): GPX4, Phospholipid hydroperoxide glutathione peroxidase (P36968; physiological direction left-to-right; by similarity); GPX1, Glutathione peroxidase 1 (Q8MJ14; physiological direction left-to-right; by similarity)

Literature: PMID:36608588
